A mathematical model (Homo sapiens)

1391. PG182_182 __> DG182_182 + sn_Glycerol_3P : PG182_182 [mito] => DG182_182 [mito] + sn_Glycerol_3P [mito]
1392. PE182_204 __> DG182_204_P + Ethanolamine : PE182_204 [cyto] => DG182_204_P [cyto] + Ethanolamine [cyto]
1393. PE182_203 + Serine __> PS182_203 + Ethanolamine : PE182_203 [cyto] + Serine [cyto] => PS182_203 [cyto] + Ethanolamine [cyto]
1394. CDP_DG182_204@lyso __> CDP_DG182_204@cyto : CDP_DG182_204 [lyso] => CDP_DG182_204 [cyto]
1395. PG203_182 + CDP_DG182_182 __> CMP + CL203_182_182_182 : PG203_182 [mito] + CDP_DG182_182 [mito] => CMP [mito] + CL203_182_182_182 [mito]
1396. Glutamine __> Glutamate + NH3 : Glutamine [mito] => Glutamate [mito] + NH3 [mito]
1397. 3 CoA + 3 FAD + 3 NAD+ + Octanoyl_CoA __> 4 Acetyl_CoA + 3 FADH2 + 3 NADH : 3 CoA [mito] + 3 FAD [mito] + 3 NAD+ [mito] + Octanoyl_CoA [mito] => 4 Acetyl_CoA [mito] + 3 FADH2 [mito] + 3 NADH [mito]
1398. Linoleoyl_CoA@cyto __> Linoleoyl_CoA@mito : Linoleoyl_CoA [cyto] => Linoleoyl_CoA [mito]
1399. Linoleoyl_CoA@cyto <=> Linoleoyl_CoA@micro : Linoleoyl_CoA [cyto] <=> Linoleoyl_CoA [micro]
1400. 212 Alanine + 20 Cysteine + 94 Aspartate + 257 Glutamate + 47 Phenylalanine + 89 Glycine + 36 Histidine + 50 Isoleucine + 160 Lysine + 243 Leucine + 40 Methionine + 60 Asparagine + 36 Proline + 133 Glutamine + 151 Arginine + 87 Serine + 83 Threonine + 94 Valine + 11 Tryptophan + 38 Tyrosine __> Myosin7B : 212 Alanine [cyto] + 20 Cysteine [cyto] + 94 Aspartate [cyto] + 257 Glutamate [cyto] + 47 Phenylalanine [cyto] + 89 Glycine [cyto] + 36 Histidine [cyto] + 50 Isoleucine [cyto] + 160 Lysine [cyto] + 243 Leucine [cyto] + 40 Methionine [cyto] + 60 Asparagine [cyto] + 36 Proline [cyto] + 133 Glutamine [cyto] + 151 Arginine [cyto] + 87 Serine [cyto] + 83 Threonine [cyto] + 94 Valine [cyto] + 11 Tryptophan [cyto] + 38 Tyrosine [cyto] => Myosin7B [cyto]
1401. Uracil + Ribose_1P __> Uridine : Uracil [cyto] + Ribose_1P [cyto] => Uridine [cyto]
1402. Oleoyl_CoA@cyto __> Oleoyl_CoA@mito : Oleoyl_CoA [cyto] => Oleoyl_CoA [mito]
1403. Uridine@cyto __> Uridine@mito : Uridine [cyto] => Uridine [mito]
1404. Uridine@ext __> Uridine@cyto : Uridine [ext] => Uridine [cyto]
1405. Triacylglycerol_pool __> TAG182_203_224 : Triacylglycerol_pool [lyso] => TAG182_203_224 [lyso]
1406. 4_Maleylacetoacetate <=> Fumarylacetoacetate : 4_Maleylacetoacetate [cyto] <=> Fumarylacetoacetate [cyto]
1407. GAP <=> DHAP : GAP [cyto] <=> DHAP [cyto]
1408. Guanine@cyto <=> Guanine@ext : Guanine [cyto] <=> Guanine [ext]
1409. Guanine@mito <=> Guanine@cyto : Guanine [mito] <=> Guanine [cyto]
1410. 3_Oxostearoyl_ACP + NADPH __> 3_Hydroxystearoyl_ACP + NADP+ : 3_Oxostearoyl_ACP [cyto] + NADPH [cyto] => 3_Hydroxystearoyl_ACP [cyto] + NADP+ [cyto]
1411. TAG182_202_224 __> Docosatetraenoic_acid + DG182_202 : TAG182_202_224 [cyto] => Docosatetraenoic_acid [cyto] + DG182_202 [cyto]
1412. 5 CoA + 2 FAD + Linolenoyl_CoA + 5 NAD+ __> 5 Acetyl_CoA + 2 FADH2 + 5 NADH + Octanoyl_CoA : 5 CoA [mito] + 2 FAD [mito] + Linolenoyl_CoA [mito] + 5 NAD+ [mito] => 5 Acetyl_CoA [mito] + 2 FADH2 [mito] + 5 NADH [mito] + Octanoyl_CoA [mito]
1413. TAG160_161_203@cyto __> TAG160_161_203@golgi : TAG160_161_203 [cyto] => TAG160_161_203 [micro]
1414. TAG160_161_203@lyso __> TAG160_161_203@endo : TAG160_161_203 [lyso] => TAG160_161_203 [micro]
1415. Linoleate + ATP + CoA __> AMP + Linoleoyl_CoA : Linoleate [cyto] + ATP [cyto] + CoA [cyto] => AMP [cyto] + Linoleoyl_CoA [cyto]
1416. dTDP@cyto + adp@mito <=> dTDP@mito + adp@cyto : dTDP [cyto] + ADP [mito] <=> dTDP [mito] + ADP [cyto]
1417. ATP + dCDP <=> ADP + dCTP : ATP [cyto] + dCDP [cyto] <=> ADP [cyto] + dCTP [cyto]
1418. Malate@cyto __> Malate@mito : Malate [cyto] => Malate [mito]
1419. Triacylglycerol_pool __> TAG203_204_204 : Triacylglycerol_pool [lyso] => TAG203_204_204 [lyso]
1420. 14_Demethyllanosterol + 6 O2 + 6 NADPH __> Zymosterol + 6 NADP+ : 14_Demethyllanosterol [micro] + 6 O2 [micro] + 6 NADPH [micro] => Zymosterol [micro] + 6 NADP+ [micro]
1421. 14_Demethyllanosterol + 6 O2 + 6 NADPH __> Zymosterol + 6 NADP+ : 14_Demethyllanosterol [peroxy] + 6 O2 [peroxy] + 6 NADPH [peroxy] => Zymosterol [peroxy] + 6 NADP+ [peroxy]
1422. Triacylglycerol_pool __> TAG182_202_224 : Triacylglycerol_pool [lyso] => TAG182_202_224 [lyso]
1423. dADP@cyto + adp@mito <=> dADP@mito + adp@cyto : dADP [cyto] + ADP [mito] <=> dADP [mito] + ADP [cyto]
1424. Proline <=> 1_Pyrroline_5_carboxylate : Proline [mito] <=> 1_Pyrroline_5_carboxylate [mito]
1425. S_Adenosylmethioninamine + Putrescine __> 5_Methylthioadenosine + Spermidine : S_Adenosylmethioninamine [cyto] + Putrescine [cyto] => 5_Methylthioadenosine [cyto] + Spermidine [cyto]
1426. Eicosapentaenoyl_CoA + DG182_202 __> TAG182_202_205 + CoA : Eicosapentaenoyl_CoA [cyto] + DG182_202 [cyto] => TAG182_202_205 [cyto] + CoA [cyto]
1427. ATP + Glutamate + NH3 __> ADP + Glutamine : ATP [cyto] + Glutamate [cyto] + NH3 [cyto] => ADP [cyto] + Glutamine [cyto]
1428. Cerd181_180_1P __> Cerd181_180 : Cerd181_180_1P [cyto] => Cerd181_180 [cyto]
1429. CDP_DG182_202 + Inositol __> PI182_202 + CMP : CDP_DG182_202 [cyto] + Inositol [cyto] => PI182_202 [cyto] + CMP [cyto]
1430. Docosatetraenoyl_CoA@cyto + ATP@cyto __> Docosatetraenoyl_CoA@peroxy + ADP@cyto : Docosatetraenoyl_CoA [cyto] + ATP [cyto] => Docosatetraenoyl_CoA [peroxy] + ADP [cyto]
1431. Docosahexaenoyl_CoA + DG182_202 __> TAG182_202_226 + CoA : Docosahexaenoyl_CoA [cyto] + DG182_202 [cyto] => TAG182_202_226 [cyto] + CoA [cyto]
1432. Cholesterol_ester_lin __> Cholesterol + Linoleate : Cholesterol_ester_lin [lyso] => Cholesterol [lyso] + Linoleate [lyso]
1433. Cholesterol_ester_lin __> Cholesterol + Linoleate : Cholesterol_ester_lin [cyto] => Cholesterol [cyto] + Linoleate [cyto]
1434. Xanthurenate@cyto <=> Xanthurenate@ext : Xanthurenate [cyto] <=> Xanthurenate [ext]
1435. Glutamine + PRPP __> 5_Phosphoribosylamine + Glutamate : Glutamine [cyto] + PRPP [cyto] => 5_Phosphoribosylamine [cyto] + Glutamate [cyto]
1436. GTP + Mannose_1P __> GDP_mannose : GTP [cyto] + Mannose_1P [cyto] => GDP_mannose [cyto]
1437. Arachidonoyl_CoA + DG180_181 __> TAG180_181_202 + CoA : Arachidonoyl_CoA [cyto] + DG180_181 [cyto] => TAG180_181_202 [cyto] + CoA [cyto]
1438. 3_Sulfinoalanine __> Hypotaurine : 3_Sulfinoalanine [cyto] => Hypotaurine [cyto]
1439. Palmitolate + ATP + CoA __> _2E__Hexadecenoyl_CoA + AMP : Palmitolate [cyto] + ATP [cyto] + CoA [cyto] => _2E__Hexadecenoyl_CoA [cyto] + AMP [cyto]
1440. dTTP __> dTDP : dTTP [cyto] => dTDP [cyto]
1441. SM_d181_180@lyso <=> SM_d181_180@micro : SM_d181_180 [lyso] <=> SM_d181_180 [micro]
1442. SM_d181_180@cyto <=> SM_d181_180@micro : SM_d181_180 [cyto] <=> SM_d181_180 [micro]
1443. SAM + Guanidinoacetate <=> SAH + Creatine : SAM [cyto] + Guanidinoacetate [cyto] <=> SAH [cyto] + Creatine [cyto]
1444. Lignocerate + ATP + CoA __> Lignoceroyl_CoA + AMP : Lignocerate [cyto] + ATP [cyto] + CoA [cyto] => Lignoceroyl_CoA [cyto] + AMP [cyto]
1445. 4 ADP + O2 + 2 FADH2 __> 4 ATP + 2 FAD : 4 ADP [mito] + O2 [mito] + 2 FADH2 [mito] => 4 ATP [mito] + 2 FAD [mito]
1446. Kynurenine + O2 + NADPH __> 3_Hydroxy_L_kynurenine + NADP+ : Kynurenine [cyto] + O2 [cyto] + NADPH [cyto] => 3_Hydroxy_L_kynurenine [cyto] + NADP+ [cyto]
1447. DHAP + Glyceraldehyde __> Fructose_1P : DHAP [cyto] + Glyceraldehyde [cyto] => Fructose_1P [cyto]
1448. ATP + Deoxycytidine __> ADP + dCMP : ATP [cyto] + Deoxycytidine [cyto] => ADP [cyto] + dCMP [cyto]
1449. Dihomo_gamma_linolenoyl_CoA + DG182_202 __> TAG182_202_203 + CoA : Dihomo_gamma_linolenoyl_CoA [cyto] + DG182_202 [cyto] => TAG182_202_203 [cyto] + CoA [cyto]
1450. LPC00_204@lyso __> LPC00_204@endo : LPC00_204 [lyso] => LPC00_204 [micro]
1451. LPC00_204@cyto __> LPC00_204@golgi : LPC00_204 [cyto] => LPC00_204 [micro]
1452. Kynurenine + AKG <=> Glutamate + 4__2_Aminophenyl__2,4_dioxobutanoate : Kynurenine [cyto] + AKG [cyto] <=> Glutamate [cyto] + 4__2_Aminophenyl__2,4_dioxobutanoate [cyto]
1453. _R__3_Hydroxydecanoyl_ACP <=> _2E__Decenoyl_ACP : _R__3_Hydroxydecanoyl_ACP [cyto] <=> _2E__Decenoyl_ACP [cyto]
1454. TAG203_204_224 __> Docosatetraenoic_acid + DG203_204 : TAG203_204_224 [cyto] => Docosatetraenoic_acid [cyto] + DG203_204 [cyto]
1455. _2E__Hexadecenoyl_CoA@cyto __> _2E__Hexadecenoyl_CoA@mito : _2E__Hexadecenoyl_CoA [cyto] => _2E__Hexadecenoyl_CoA [mito]
1456. gamma_Linolenate + O2 + 2 Ferrocytochrome b5 __> stearidonic acid + 2 Ferricytochrome b5 : gamma_Linolenate [cyto] + O2 [cyto] + 2 Ferrocytochrome b5 [cyto] => stearidonic acid [cyto] + 2 Ferricytochrome b5 [cyto]
1457. ATP + Cytidine __> ADP + CMP : ATP [cyto] + Cytidine [cyto] => ADP [cyto] + CMP [cyto]
1458. 27 Alanine + 7 Cysteine + 22 Aspartate + 21 Glutamate + 14 Phenylalanine + 23 Glycine + 15 Histidine + 11 Isoleucine + 6 Lysine + 57 Leucine + 8 Methionine + 7 Asparagine + 38 Proline + 14 Glutamine + 29 Arginine + 17 Serine + 29 Threonine + 27 Valine + 4 Tryptophan + 11 Tyrosine __> alpha_Sarcoglycan : 27 Alanine [cyto] + 7 Cysteine [cyto] + 22 Aspartate [cyto] + 21 Glutamate [cyto] + 14 Phenylalanine [cyto] + 23 Glycine [cyto] + 15 Histidine [cyto] + 11 Isoleucine [cyto] + 6 Lysine [cyto] + 57 Leucine [cyto] + 8 Methionine [cyto] + 7 Asparagine [cyto] + 38 Proline [cyto] + 14 Glutamine [cyto] + 29 Arginine [cyto] + 17 Serine [cyto] + 29 Threonine [cyto] + 27 Valine [cyto] + 4 Tryptophan [cyto] + 11 Tyrosine [cyto] => alpha_Sarcoglycan [cyto]
1459. lauric_acid + ATP + CoA __> Lauroyl_CoA + AMP : lauric_acid [cyto] + ATP [cyto] + CoA [cyto] => Lauroyl_CoA [cyto] + AMP [cyto]
1460. 1MG225_3P + Docosahexaenoyl_CoA __> DG225_226_P + CoA : 1MG225_3P [mito] + Docosahexaenoyl_CoA [mito] => DG225_226_P [mito] + CoA [mito]
1461. 1MG225_3P + Docosahexaenoyl_CoA __> DG225_226_P + CoA : 1MG225_3P [cyto] + Docosahexaenoyl_CoA [cyto] => DG225_226_P [cyto] + CoA [cyto]
1462. Betaine aldehyde@mito __> Betaine aldehyde@cyto : Betaine aldehyde [mito] => Betaine aldehyde [cyto]
1463. Docosatetraenoic_acid@ext + atp@cyto __> Docosatetraenoic_acid@cyto + adp@cyto : Docosatetraenoic_acid [ext] + ATP [cyto] => Docosatetraenoic_acid [cyto] + ADP [cyto]
1464. Putrescine + O2 __> H2O2 + 4_Aminobutanal + NH3 : Putrescine [cyto] + O2 [cyto] => H2O2 [cyto] + 4_Aminobutanal [cyto] + NH3 [cyto]
1465. Stearate@lyso __> Stearate@cyto : Stearate [lyso] => Stearate [cyto]
1466. Stearate@cyto <=> Stearate@micro : Stearate [cyto] <=> Stearate [micro]
1467. Docosatetraenoic_acid + O2 + 2 Ferrocytochrome b5 __> Tetracosapentaenoic_acid + 2 Ferricytochrome b5 : Docosatetraenoic_acid [cyto] + O2 [cyto] + 2 Ferrocytochrome b5 [cyto] => Tetracosapentaenoic_acid [cyto] + 2 Ferricytochrome b5 [cyto]
1468. Cholesterol_ester_arach __> Cholesterol_ester_pool : Cholesterol_ester_arach [cyto] => Cholesterol_ester_pool [cyto]
1469. Cholesterol_ester_arach __> Cholesterol_ester_pool : Cholesterol_ester_arach [lyso] => Cholesterol_ester_pool [lyso]
1470. dUTP __> dUMP : dUTP [cyto] => dUMP [cyto]
1471. Formylglutathione <=> Formate + GSH : Formylglutathione [cyto] <=> Formate [cyto] + GSH [cyto]
1472. Glutamate + NAD+ __> AKG + NADH + NH3 : Glutamate [mito] + NAD+ [mito] => AKG [mito] + NADH [mito] + NH3 [mito]
1473. CDP_DG203_182 + sn_Glycerol_3P __> PGP203_182 + CMP : CDP_DG203_182 [mito] + sn_Glycerol_3P [mito] => PGP203_182 [mito] + CMP [mito]
1474. SM_pool __> SM_d181_160 : SM_pool [lyso] => SM_d181_160 [lyso]
1475. Adenylosuccinate <=> Fumarate + AMP : Adenylosuccinate [cyto] <=> Fumarate [cyto] + AMP [cyto]
1476. Dihomo_gamma_linolenate@ext + atp@cyto __> Dihomo_gamma_linolenate@cyto + adp@cyto : Dihomo_gamma_linolenate [ext] + ATP [cyto] => Dihomo_gamma_linolenate [cyto] + ADP [cyto]
1477. Pyridoxal_P __> Pyridoxal : Pyridoxal_P [cyto] => Pyridoxal [cyto]
1478. Dihomo_gamma_linolenoyl_CoA + Cholesterol __> Cholesterol_ester_dihomogla + CoA : Dihomo_gamma_linolenoyl_CoA [cyto] + Cholesterol [cyto] => Cholesterol_ester_dihomogla [cyto] + CoA [cyto]
1479. Cerd181_180 __> Sphingosine + Stearate : Cerd181_180 [lyso] => Sphingosine [lyso] + Stearate [lyso]
1480. dGDP@cyto + adp@mito <=> dGDP@mito + adp@cyto : dGDP [cyto] + ADP [mito] <=> dGDP [mito] + ADP [cyto]
1481. Hexadecanoyl_ACP + Malonyl_ACP <=> 3_Oxostearoyl_ACP + ACP : Hexadecanoyl_ACP [cyto] + Malonyl_ACP [cyto] <=> 3_Oxostearoyl_ACP [cyto] + ACP [cyto]
1482. CTP + DG182_182_P __> CDP_DG182_182 : CTP [cyto] + DG182_182_P [cyto] => CDP_DG182_182 [cyto]
1483. CTP + DG182_182_P __> CDP_DG182_182 : CTP [mito] + DG182_182_P [mito] => CDP_DG182_182 [mito]
1484. 8Z_11Z_14Z_17Z_eicosatetraenoyl_CoA + 1MG203_3P __> DG203_204_P + CoA : 8Z_11Z_14Z_17Z_eicosatetraenoyl_CoA [mito] + 1MG203_3P [mito] => DG203_204_P [mito] + CoA [mito]
1485. 8Z_11Z_14Z_17Z_eicosatetraenoyl_CoA + 1MG203_3P __> DG203_204_P + CoA : 8Z_11Z_14Z_17Z_eicosatetraenoyl_CoA [cyto] + 1MG203_3P [cyto] => DG203_204_P [cyto] + CoA [cyto]
1486. CDP_diacylglycerol_pool __> CDP_DG182_202 : CDP_diacylglycerol_pool [lyso] => CDP_DG182_202 [lyso]
1487. TAG182_202_203@cyto __> TAG182_202_203@golgi : TAG182_202_203 [cyto] => TAG182_202_203 [micro]
1488. TAG182_202_203@lyso __> TAG182_202_203@endo : TAG182_202_203 [lyso] => TAG182_202_203 [micro]
1489. Triacylglycerol_pool __> TAG180_181_224 : Triacylglycerol_pool [lyso] => TAG180_181_224 [lyso]
1490. TAG182_204_204@cyto __> TAG182_204_204@golgi : TAG182_204_204 [cyto] => TAG182_204_204 [micro]
1491. TAG182_204_204@lyso __> TAG182_204_204@endo : TAG182_204_204 [lyso] => TAG182_204_204 [micro]
1492. CDP_choline + DG203_204 __> PC203_204 + CMP : CDP_choline [cyto] + DG203_204 [cyto] => PC203_204 [cyto] + CMP [cyto]
1493. CDP_diacylglycerol_pool __> CDP_DG225_226 : CDP_diacylglycerol_pool [lyso] => CDP_DG225_226 [lyso]
1494. Triacylglycerol_pool __> TAG182_202_225 : Triacylglycerol_pool [lyso] => TAG182_202_225 [lyso]
1495. Guanosine@cyto <=> Guanosine@mito : Guanosine [cyto] <=> Guanosine [mito]
1496. Guanosine@ext __> Guanosine@cyto : Guanosine [ext] => Guanosine [cyto]
1497. CTP + DG225_226_P __> CDP_DG225_226 : CTP [mito] + DG225_226_P [mito] => CDP_DG225_226 [mito]
1498. CTP + DG225_226_P __> CDP_DG225_226 : CTP [cyto] + DG225_226_P [cyto] => CDP_DG225_226 [cyto]
1499. Cholesterol_ester_laur __> Cholesterol_ester_pool : Cholesterol_ester_laur [lyso] => Cholesterol_ester_pool [lyso]
1500. Cholesterol_ester_laur __> Cholesterol_ester_pool : Cholesterol_ester_laur [cyto] => Cholesterol_ester_pool [cyto]
1501. Xanthine + NAD+ __> NADH + Urate : Xanthine [peroxy] + NAD+ [peroxy] => NADH [peroxy] + Urate [peroxy]
1502. Xanthine + NAD+ __> NADH + Urate : Xanthine [cyto] + NAD+ [cyto] => NADH [cyto] + Urate [cyto]
1503. Choline@ext <=> Choline@cyto : Choline [ext] <=> Choline [cyto]
1504. Choline@cyto <=> Choline@mito : Choline [cyto] <=> Choline [mito]
1505. Triacylglycerol_pool __> TAG182_203_226 : Triacylglycerol_pool [lyso] => TAG182_203_226 [lyso]
1506. CDP_DG182_203@lyso __> CDP_DG182_203@cyto : CDP_DG182_203 [lyso] => CDP_DG182_203 [cyto]
1507. Stearate@ext + atp@cyto __> Stearate@cyto + adp@cyto : Stearate [ext] + ATP [cyto] => Stearate [cyto] + ADP [cyto]
1508. Palmitolate@ext + atp@cyto __> Palmitolate@cyto + adp@cyto : Palmitolate [ext] + ATP [cyto] => Palmitolate [cyto] + ADP [cyto]
1509. PC182_204 + Serine __> PS182_204 + Choline : PC182_204 [cyto] + Serine [cyto] => PS182_204 [cyto] + Choline [cyto]
1510. Propinol adenylate + CoA <=> AMP + Propanoyl_CoA : Propinol adenylate [mito] + CoA [mito] <=> AMP [mito] + Propanoyl_CoA [mito]
1511. Propinol adenylate + CoA <=> AMP + Propanoyl_CoA : Propinol adenylate [cyto] + CoA [cyto] <=> AMP [cyto] + Propanoyl_CoA [cyto]
1512. TAG203_204_225 __> _4,7,10,13,16__docosapentaenoic_acid + DG203_204 : TAG203_204_225 [cyto] => _4,7,10,13,16__docosapentaenoic_acid [cyto] + DG203_204 [cyto]
1513. 6_[_1S,2R__1,2_Dihydroxy_3_triphosphooxypropyl]_7,8_dihydropterin __> 2,5_Diamino_6__5_triphosphoryl_3,4_trihydroxy_2_oxopentyl__ amino_4_oxopyrimidine : 6_[_1S,2R__1,2_Dihydroxy_3_triphosphooxypropyl]_7,8_dihydropterin [cyto] => 2,5_Diamino_6__5_triphosphoryl_3,4_trihydroxy_2_oxopentyl__ amino_4_oxopyrimidine [cyto]
1514. Glutaryl_CoA __> Crotonyl_CoA : Glutaryl_CoA [mito] => Crotonyl_CoA [mito]
1515. O2 + 2 NADH __> O2._ + 2 NAD+ : O2 [mito] + 2 NADH [mito] => O2. [mito] + 2 NAD+ [mito]
1516. PI182_204 __> Inositol_1P + DG182_204 : PI182_204 [cyto] => Inositol_1P [cyto] + DG182_204 [cyto]
1517. PI182_204 __> Inositol_1P + DG182_204 : PI182_204 [lyso] => Inositol_1P [lyso] + DG182_204 [lyso]
1518. PGP181_181 __> PG181_181 : PGP181_181 [mito] => PG181_181 [mito]
1519. Stearoyl_CoA@cyto + ATP@cyto __> Stearoyl_CoA@peroxy + ADP@cyto : Stearoyl_CoA [cyto] + ATP [cyto] => Stearoyl_CoA [peroxy] + ADP [cyto]
1520. Pyridoxamine_P + O2 __> H2O2 + Pyridoxal_P + NH3 : Pyridoxamine_P [cyto] + O2 [cyto] => H2O2 [cyto] + Pyridoxal_P [cyto] + NH3 [cyto]
1521. ATP + Pantothenate __> ADP + D_4_Phosphopantothenate : ATP [cyto] + Pantothenate [cyto] => ADP [cyto] + D_4_Phosphopantothenate [cyto]
1522. AKG + CoA + NAD+ __> NADH + Succinyl_CoA : AKG [mito] + CoA [mito] + NAD+ [mito] => NADH [mito] + Succinyl_CoA [mito]
1523. 22 Alanine + 6 Cysteine + 15 Glutamate + 20 Phenylalanine + 18 Glycine + 9 Histidine + 12 Isoleucine + 39 Leucine + 8 Methionine + 15 Proline + 14 Glutamine + 12 Arginine + 31 Serine + 25 Threonine + 28 Valine + 7 Tryptophan + 13 Tyrosine + 1400 ATP + 26 Aspartate + 18 Lysine + 12 Asparagine __> Glycogenin + 1050 ADP + 350 AMP : 22 Alanine [cyto] + 6 Cysteine [cyto] + 15 Glutamate [cyto] + 20 Phenylalanine [cyto] + 18 Glycine [cyto] + 9 Histidine [cyto] + 12 Isoleucine [cyto] + 39 Leucine [cyto] + 8 Methionine [cyto] + 15 Proline [cyto] + 14 Glutamine [cyto] + 12 Arginine [cyto] + 31 Serine [cyto] + 25 Threonine [cyto] + 28 Valine [cyto] + 7 Tryptophan [cyto] + 13 Tyrosine [cyto] + 1400 ATP [cyto] + 26 Aspartate [cyto] + 18 Lysine [cyto] + 12 Asparagine [cyto] => Glycogenin [cyto] + 1050 ADP [cyto] + 350 AMP [cyto]
1524. Isocitrate + NAD+ __> Oxalosuccinate + NADH : Isocitrate [mito] + NAD+ [mito] => Oxalosuccinate [mito] + NADH [mito]
1525. 4 CoA + 3 FAD + 4 NAD+ + _2E__Hexadecenoyl_CoA __> 4 Acetyl_CoA + 3 FADH2 + 4 NADH + Octanoyl_CoA : 4 CoA [mito] + 3 FAD [mito] + 4 NAD+ [mito] + _2E__Hexadecenoyl_CoA [mito] => 4 Acetyl_CoA [mito] + 3 FADH2 [mito] + 4 NADH [mito] + Octanoyl_CoA [mito]
1526. Triacylglycerol_pool __> TAG160_161_182 : Triacylglycerol_pool [lyso] => TAG160_161_182 [lyso]
1527. dTMP __> Deoxythymidine : dTMP [cyto] => Deoxythymidine [cyto]
1528. UDP_glucose@cyto + UMP@micro <=> UDP_glucose@micro + UMP@cyto : UDP_glucose [cyto] + UMP [micro] <=> UDP_glucose [micro] + UMP [cyto]
1529. DG182_204_P __> DG182_204 : DG182_204_P [cyto] => DG182_204 [cyto]
1530. Arachidonyl_CoA@cyto + ATP@cyto __> Arachidonyl_CoA@peroxy + ADP@cyto : Arachidonyl_CoA [cyto] + ATP [cyto] => Arachidonyl_CoA [peroxy] + ADP [cyto]
1531. 2_Methyl_3_oxopropanoate + CoA + NAD+ __> _R__Methylmalonyl_CoA + NADH : 2_Methyl_3_oxopropanoate [mito] + CoA [mito] + NAD+ [mito] => _R__Methylmalonyl_CoA [mito] + NADH [mito]
1532. D_4_Phosphopantothenate + Cysteine + CTP __> CMP + _R__4_Phosphopantothenoyl_cysteine : D_4_Phosphopantothenate [cyto] + Cysteine [cyto] + CTP [cyto] => CMP [cyto] + _R__4_Phosphopantothenoyl_cysteine [cyto]
1533. Linolenoyl_CoA + Cholesterol __> CoA + Cholesterol_ester_ala : Linolenoyl_CoA [cyto] + Cholesterol [cyto] => CoA [cyto] + Cholesterol_ester_ala [cyto]
1534. Triacylglycerol_pool __> TAG180_181_225 : Triacylglycerol_pool [lyso] => TAG180_181_225 [lyso]
1535. PC182_203 __> DG182_203_P + Choline : PC182_203 [cyto] => DG182_203_P [cyto] + Choline [cyto]
1536. Ribulose_5P <=> D_Xylulose_5P : Ribulose_5P [cyto] <=> D_Xylulose_5P [cyto]
1537. _S__Dihydroorotate <=> N_Carbamoyl_L_aspartate : _S__Dihydroorotate [cyto] <=> N_Carbamoyl_L_aspartate [cyto]
1538. PE225_226 __> DG225_226_P + Ethanolamine : PE225_226 [cyto] => DG225_226_P [cyto] + Ethanolamine [cyto]
1539. SAM __> S_Adenosylmethioninamine : SAM [cyto] => S_Adenosylmethioninamine [cyto]
1540. Docosapentaenoyl_CoA@cyto + ATP@cyto __> Docosapentaenoyl_CoA@peroxy + ADP@cyto : Docosapentaenoyl_CoA [cyto] + ATP [cyto] => Docosapentaenoyl_CoA [peroxy] + ADP [cyto]
1541. L_Formylkynurenine <=> Formate + Kynurenine : L_Formylkynurenine [cyto] <=> Formate [cyto] + Kynurenine [cyto]
1542. 168 Alanine + 14 Cysteine + 103 Aspartate + 259 Glutamate + 56 Phenylalanine + 73 Glycine + 36 Histidine + 86 Isoleucine + 206 Lysine + 207 Leucine + 54 Methionine + 95 Asparagine + 29 Proline + 126 Glutamine + 109 Arginine + 96 Serine + 82 Threonine + 86 Valine + 10 Tryptophan + 43 Tyrosine __> Myosin6 : 168 Alanine [cyto] + 14 Cysteine [cyto] + 103 Aspartate [cyto] + 259 Glutamate [cyto] + 56 Phenylalanine [cyto] + 73 Glycine [cyto] + 36 Histidine [cyto] + 86 Isoleucine [cyto] + 206 Lysine [cyto] + 207 Leucine [cyto] + 54 Methionine [cyto] + 95 Asparagine [cyto] + 29 Proline [cyto] + 126 Glutamine [cyto] + 109 Arginine [cyto] + 96 Serine [cyto] + 82 Threonine [cyto] + 86 Valine [cyto] + 10 Tryptophan [cyto] + 43 Tyrosine [cyto] => Myosin6 [cyto]
1543. Cholesterol_ester_arach __> Cholesterol + Arachidonate : Cholesterol_ester_arach [cyto] => Cholesterol [cyto] + Arachidonate [cyto]
1544. Cholesterol_ester_arach __> Cholesterol + Arachidonate : Cholesterol_ester_arach [lyso] => Cholesterol [lyso] + Arachidonate [lyso]
1545. AKG + Aspartate <=> OAA + Glutamate : AKG [cyto] + Aspartate [cyto] <=> OAA [cyto] + Glutamate [cyto]
1546. AKG + Aspartate <=> OAA + Glutamate : AKG [mito] + Aspartate [mito] <=> OAA [mito] + Glutamate [mito]
1547. Sorbitol + NAD+ <=> Fructose + NADH : Sorbitol [cyto] + NAD+ [cyto] <=> Fructose [cyto] + NADH [cyto]
1548. 5,10_Methylene_THF + NADH __> 5_Methyl_THF + NAD+ : 5,10_Methylene_THF [cyto] + NADH [cyto] => 5_Methyl_THF [cyto] + NAD+ [cyto]
1549. ATP + 5_Phosphoribosyl_4_carboxy_5_aminoimidazole + Aspartate __> ADP + SAICAR : ATP [cyto] + 5_Phosphoribosyl_4_carboxy_5_aminoimidazole [cyto] + Aspartate [cyto] => ADP [cyto] + SAICAR [cyto]
1550. Linolenoyl_CoA@cyto __> Linolenoyl_CoA@mito : Linolenoyl_CoA [cyto] => Linolenoyl_CoA [mito]
1551. PC180_181 + Serine __> PS180_181 + Choline : PC180_181 [cyto] + Serine [cyto] => PS180_181 [cyto] + Choline [cyto]
1552. ATP + Adenosine <=> ADP + AMP : ATP [cyto] + Adenosine [cyto] <=> ADP [cyto] + AMP [cyto]
1553. Glutamate + 5_Formyl_THF <=> THF + N_Formyl_L_glutamate : Glutamate [cyto] + 5_Formyl_THF [cyto] <=> THF [cyto] + N_Formyl_L_glutamate [cyto]
1554. Propanoyl_CoA@cyto __> Propanoyl_CoA@mito : Propanoyl_CoA [cyto] => Propanoyl_CoA [mito]
1555. 4_Aminobutanal + NADP+ __> 4_Aminobutyrate + NADPH : 4_Aminobutanal [cyto] + NADP+ [cyto] => 4_Aminobutyrate [cyto] + NADPH [cyto]
1556. 34 Alanine + 2 Cysteine + 22 Aspartate + 59 Glutamate + Phenylalanine + 4 Glycine + Histidine + 11 Isoleucine + 39 Lysine + 29 Leucine + 8 Methionine + 7 Asparagine + 16 Glutamine + 14 Arginine + 12 Serine + 8 Threonine + 11 Valine + 6 Tyrosine __> Tropomyosin_beta_chain : 34 Alanine [cyto] + 2 Cysteine [cyto] + 22 Aspartate [cyto] + 59 Glutamate [cyto] + Phenylalanine [cyto] + 4 Glycine [cyto] + Histidine [cyto] + 11 Isoleucine [cyto] + 39 Lysine [cyto] + 29 Leucine [cyto] + 8 Methionine [cyto] + 7 Asparagine [cyto] + 16 Glutamine [cyto] + 14 Arginine [cyto] + 12 Serine [cyto] + 8 Threonine [cyto] + 11 Valine [cyto] + 6 Tyrosine [cyto] => Tropomyosin_beta_chain [cyto]
1557. Orotidine_5P __> UMP : Orotidine_5P [cyto] => UMP [cyto]
1558. PG181_181 __> DG181_181 + sn_Glycerol_3P : PG181_181 [mito] => DG181_181 [mito] + sn_Glycerol_3P [mito]
1559. UDP_glucose@cyto __> UDP_glucose@mito : UDP_glucose [cyto] => UDP_glucose [mito]
1560. UDP_glucose@cyto __> UDP_glucose@micro : UDP_glucose [cyto] => UDP_glucose [micro]
1561. 2_Amino_3_carboxymuconate semialdehyde __> Quinolinate : 2_Amino_3_carboxymuconate semialdehyde [cyto] => Quinolinate [cyto]
1562. Elaidate + ATP + CoA __> trans_Octadec_2_enoyl_CoA + AMP : Elaidate [cyto] + ATP [cyto] + CoA [cyto] => trans_Octadec_2_enoyl_CoA [cyto] + AMP [cyto]
1563. PG182_182 + CDP_DG182_182 __> CMP + CL182_182_182_182 : PG182_182 [mito] + CDP_DG182_182 [mito] => CMP [mito] + CL182_182_182_182 [mito]
1564. CDP_choline + DG180_181 __> PC180_181 + CMP : CDP_choline [cyto] + DG180_181 [cyto] => PC180_181 [cyto] + CMP [cyto]
1565. CDP_diacylglycerol_pool __> CDP_DG182_203 : CDP_diacylglycerol_pool [lyso] => CDP_DG182_203 [lyso]
1566. PC_pool __> PC225_226 : PC_pool [lyso] => PC225_226 [lyso]
1567. gamma_Linolenoyl_CoA + Cholesterol __> CoA + Cholesterol_ester_gla : gamma_Linolenoyl_CoA [cyto] + Cholesterol [cyto] => CoA [cyto] + Cholesterol_ester_gla [cyto]
1568. 2_Aminoadipate 6_semialdehyde + NAD+ __> NADH + L_2_Aminoadipate : 2_Aminoadipate 6_semialdehyde [mito] + NAD+ [mito] => NADH [mito] + L_2_Aminoadipate [mito]
1569. 3_Oxotetradecanoyl_ACP + NADPH __> HMA + NADP+ : 3_Oxotetradecanoyl_ACP [cyto] + NADPH [cyto] => HMA [cyto] + NADP+ [cyto]
1570. Nicotinamide + PRPP __> Nicotinamide D_ribonucleotide : Nicotinamide [cyto] + PRPP [cyto] => Nicotinamide D_ribonucleotide [cyto]
1571. 29 Alanine + 2 Cysteine + 16 Aspartate + 51 Glutamate + Phenylalanine + 8 Glycine + 2 Histidine + 9 Isoleucine + 25 Lysine + 32 Leucine + 5 Methionine + 10 Asparagine + Proline + 14 Glutamine + 17 Arginine + 8 Serine + 8 Threonine + 8 Valine + Tryptophan + 3 Tyrosine __> Tropomyosin_alpha4_chain : 29 Alanine [cyto] + 2 Cysteine [cyto] + 16 Aspartate [cyto] + 51 Glutamate [cyto] + Phenylalanine [cyto] + 8 Glycine [cyto] + 2 Histidine [cyto] + 9 Isoleucine [cyto] + 25 Lysine [cyto] + 32 Leucine [cyto] + 5 Methionine [cyto] + 10 Asparagine [cyto] + 0 Proline [cyto] + 14 Glutamine [cyto] + 17 Arginine [cyto] + 8 Serine [cyto] + 8 Threonine [cyto] + 8 Valine [cyto] + 0 Tryptophan [cyto] + 3 Tyrosine [cyto] => Tropomyosin_alpha4_chain [cyto]
1572. TAG160_161_183 __> gamma_Linolenate + DG160_161 : TAG160_161_183 [cyto] => gamma_Linolenate [cyto] + DG160_161 [cyto]
1573. PE_pool __> PE182_203 : PE_pool [lyso] => PE182_203 [lyso]
1574. Deoxyadenosine@ext __> Deoxyadenosine@cyto : Deoxyadenosine [ext] => Deoxyadenosine [cyto]
1575. 5 CoA + 5 FAD + 5 NAD+ + Lauroyl_CoA __> 6 Acetyl_CoA + 5 FADH2 + 5 NADH : 5 CoA [mito] + 5 FAD [mito] + 5 NAD+ [mito] + Lauroyl_CoA [mito] => 6 Acetyl_CoA [mito] + 5 FADH2 [mito] + 5 NADH [mito]
1576. Tetradecanoyl_ACP + Malonyl_ACP __> 3_Oxohexadecanoyl_ACP + ACP : Tetradecanoyl_ACP [cyto] + Malonyl_ACP [cyto] => 3_Oxohexadecanoyl_ACP [cyto] + ACP [cyto]
1577. 23 Alanine + Cysteine + 17 Aspartate + 69 Glutamate + 6 Phenylalanine + 11 Glycine + 5 Histidine + 12 Isoleucine + 34 Lysine + 17 Leucine + 4 Methionine + 14 Asparagine + 10 Proline + 16 Glutamine + 30 Arginine + 8 Serine + 7 Threonine + 12 Valine + 3 Tryptophan + 3 Tyrosine __> TroponinT : 23 Alanine [cyto] + 0 Cysteine [cyto] + 17 Aspartate [cyto] + 69 Glutamate [cyto] + 6 Phenylalanine [cyto] + 11 Glycine [cyto] + 5 Histidine [cyto] + 12 Isoleucine [cyto] + 34 Lysine [cyto] + 17 Leucine [cyto] + 4 Methionine [cyto] + 14 Asparagine [cyto] + 10 Proline [cyto] + 16 Glutamine [cyto] + 30 Arginine [cyto] + 8 Serine [cyto] + 7 Threonine [cyto] + 12 Valine [cyto] + 3 Tryptophan [cyto] + 3 Tyrosine [cyto] => TroponinT [cyto]
1578. XTP __> Xanthosine_5P : XTP [cyto] => Xanthosine_5P [cyto]
1579. AKG + O2 + N6,N6,N6_Trimethyl_L_lysine __> 3_Hydroxy_N6,N6,N6_trimethyl_L_lysine + Succinate : AKG [mito] + O2 [mito] + N6,N6,N6_Trimethyl_L_lysine [mito] => 3_Hydroxy_N6,N6,N6_trimethyl_L_lysine [mito] + Succinate [mito]
1580. Adenosine __> Inosine + NH3 : Adenosine [cyto] => Inosine [cyto] + NH3 [cyto]
1581. Docosahexaenoyl_CoA + DG225_226 __> TAG225_226_226 + CoA : Docosahexaenoyl_CoA [cyto] + DG225_226 [cyto] => TAG225_226_226 [cyto] + CoA [cyto]
1582. ITP __> IMP : ITP [cyto] => IMP [cyto]
1583. Isoleucine + AKG <=> Glutamate + 2_Oxo_3_methylvalerate : Isoleucine [mito] + AKG [mito] <=> Glutamate [mito] + 2_Oxo_3_methylvalerate [mito]
1584. 2PG <=> PEP : 2PG [cyto] <=> PEP [cyto]
1585. Mannose@ext <=> Mannose@cyto : Mannose [ext] <=> Mannose [cyto]
1586. TAG180_181_226 __> Docosahexaenoic_acid + DG180_181 : TAG180_181_226 [cyto] => Docosahexaenoic_acid [cyto] + DG180_181 [cyto]

This is Karlstaedt2012 - CardioNet, A Human Metabolic Network (BioModels MODEL1212040000).

Organism: Homo sapiens
Publication: PMID 22929619

Karlstaedt2012 - CardioNet, A Human Metabolic Network
CardioNet is a functionally validated metabolic network of the human cardiomyocyte that enables theorectical studies of cellular metabolic processes.
This model is described in the article:
CardioNet: A human metabolic network suited for the study of cardiomyocyte metabolism.
Karlstaedt A, Fliegner D, Kararigas G, Ruderisch HS, Regitz-Zagrosek V, Holzhütter HG.
BMC Syst Biol. 2012 Aug 29;6(1):114.
Abstract:
BACKGROUND: Availability of oxygen and nutrients in the coronary circulation is a crucial determinant of cardiac performance. Nutrient composition of coronary blood may significantly vary in specific physiological and pathological conditions, for example, administration of special diets, long-term starvation, physical exercise or diabetes. Quantitative analysis of cardiac metabolism from a systems biology perspective may help to a better understanding of the relationship between nutrient supply and efficiency of metabolic processes required for an adequate cardiac output. RESULTS:
Here we present CardioNet, the first large-scale reconstruction of the metabolic network of the human cardiomyocyte comprising 1793 metabolic reactions, including 560 transport processes in six compartments. We use flux-balance analysis to demonstrate the capability of the network to accomplish a set of 368 metabolic functions required for maintaining the structural and functional integrity of the cell. Taking the maintenance of ATP, biosynthesis of ceramide, cardiolipin and further important phospholipids as examples, we analyse how a changed supply of glucose, lactate, fatty acids and ketone bodies may influence the efficiency of these essential processes. CONCLUSIONS:
CardioNet is a functionally validated metabolic network of the human cardiomyocyte that enables theorectical studies of cellular metabolic processes crucial for the accomplishment of an adequate cardiac output. (part 9 of 10)